Left side:
- 14,15-epoxy-(5Z,8Z,11Z)-eicosatrienoate [14,15-EET(1−)]: CHEBI:84024; formula C20H31O3, charge -1; SMILES CCCCCC1OC1C/C=C\C/C=C\C/C=C\CCCC(=O)[O-]
- ATP [ATP(4−)]: CHEBI:30616; formula C10H12N5O13P3, charge -4; SMILES Nc1ncnc2c1ncn2[C@@H]1O[C@H](COP(=O)([O-])OP(=O)([O-])OP(=O)([O-])[O-])[C@@H](O)[C@H]1O
- CoA [coenzyme A(4−)]: CHEBI:57287; formula C21H32N7O16P3S, charge -4; SMILES CC(C)(COP(=O)([O-])OP(=O)([O-])OC[C@H]1O[C@@H](n2cnc3c(N)ncnc32)[C@H](O)[C@@H]1OP(=O)([O-])[O-])[C@@H](O)C(=O)NCCC(=O)NCCS
Right side:
- 14,15-epoxy-(5Z,8Z,11Z)-eicosatrienoyl-CoA [14,15-epoxy-(5Z,8Z,11Z)-icosatrienoyl-CoA(4−)]: CHEBI:136117; formula C41H62N7O18P3S, charge -4; SMILES CCCCCC1OC1C/C=C\C/C=C\C/C=C\CCCC(=O)SCCNC(=O)CCNC(=O)[C@H](O)C(C)(C)COP(=O)([O-])OP(=O)([O-])OC[C@H]1O[C@@H](n2cnc3c(N)ncnc32)[C@H](O)[C@@H]1OP(=O)([O-])[O-]
- AMP [adenosine 5'-monophosphate(2−)]: CHEBI:456215; formula C10H12N5O7P, charge -2; SMILES Nc1ncnc2c1ncn2[C@@H]1O[C@H](COP(=O)([O-])[O-])[C@@H](O)[C@H]1O
- diphosphate [diphosphate(3−)]: CHEBI:33019; formula HO7P2, charge -3; SMILES O=P([O-])([O-])OP(=O)([O-])O
Reaction SMILES (left to right): CCCCCC1OC1C/C=C\C/C=C\C/C=C\CCCC(=O)[O-].NC1=NC=NC2=C1N=CN2[C@@H]1O[C@H](COP(=O)([O-])OP(=O)([O-])OP(=O)([O-])[O-])[C@@H](O)[C@H]1O.CC(C)(COP(=O)([O-])OP(=O)([O-])OC[C@H]1O[C@@H](N2C=NC3=C2N=CN=C3N)[C@H](O)[C@@H]1OP(=O)([O-])[O-])[C@@H](O)C(=O)NCCC(=O)NCCS>>CCCCCC1OC1C/C=C\C/C=C\C/C=C\CCCC(=O)SCCNC(=O)CCNC(=O)[C@H](O)C(C)(C)COP(=O)([O-])OP(=O)([O-])OC[C@H]1O[C@@H](N2C=NC3=C2N=CN=C3N)[C@H](O)[C@@H]1OP(=O)([O-])[O-].NC1=NC=NC2=C1N=CN2[C@@H]1O[C@H](COP(=O)([O-])[O-])[C@@H](O)[C@H]1O.O=P([O-])([O-])OP(=O)([O-])O
Status: approved, chemically balanced.

Enzymes curated in Swiss-Prot (14 proteins, 5 organisms):
- Rattus norvegicus (Rat): Acsl4, Long-chain-fatty-acid--CoA ligase 4 (O35547; physiological direction left-to-right; experimental; PMID:23766516, PMID:28209804); Acsl5, Long-chain-fatty-acid--CoA ligase 5 (O88813; physiological direction left-to-right; experimental; PMID:28209804); Acsl1, Long-chain-fatty-acid--CoA ligase 1 (P18163; physiological direction left-to-right; experimental; PMID:28209804); Acsl3, Fatty acid CoA ligase Acsl3 (Q63151; physiological direction left-to-right; experimental; PMID:28209804)
- Cavia porcellus (Guinea pig): ACSL1, Long-chain-fatty-acid--CoA ligase 1 (Q9JID6; physiological direction left-to-right; by similarity)
- Homo sapiens (Human): ACSL4, Long-chain-fatty-acid--CoA ligase 4 (O60488; physiological direction left-to-right; by similarity); ACSL3, Fatty acid CoA ligase Acsl3 (O95573; physiological direction left-to-right; by similarity); ACSL1, Long-chain-fatty-acid--CoA ligase 1 (P33121; physiological direction left-to-right; by similarity); ACSL5, Long-chain-fatty-acid--CoA ligase 5 (Q9ULC5; physiological direction left-to-right; by similarity)
- Mus musculus (Mouse): Acsl1, Long-chain-fatty-acid--CoA ligase 1 (P41216; physiological direction left-to-right; by similarity); Acsl5, Long-chain-fatty-acid--CoA ligase 5 (Q8JZR0; physiological direction left-to-right; by similarity); Acsl3, Fatty acid CoA ligase Acsl3 (Q9CZW4; physiological direction left-to-right; by similarity); Acsl4, Long-chain-fatty-acid--CoA ligase 4 (Q9QUJ7; physiological direction left-to-right; by similarity)
- Pongo abelii (Sumatran orangutan) (Pongo pygmaeus abelii): ACSL3, Fatty acid CoA ligase Acsl3 (Q5R668; physiological direction left-to-right; by similarity)

Literature: PMID:23766516, PMID:28209804

These participants make up RHEA:52016: 14,15-epoxy-(5Z,8Z,11Z)-eicosatrienoate + ATP + CoA = 14,15-epoxy-(5Z,8Z,11Z)-eicosatrienoyl-CoA + AMP + diphosphate
Gene Ontology function: GO:0004467 long-chain fatty acid-CoA ligase activity
Specific form of: a long-chain fatty acid + ATP + CoA = a long-chain fatty acyl-CoA + AMP + diphosphate (RHEA:15421)
